3-phenoxybenzylalcohol
Gallus gallus, Comparative Toxicogenomics Database, MeSH C064809

Interactions in context:
- 3-phenoxybenzylalcohol inhibits the reaction [[6-fluorotestosterone co-treated with Norgestrel] binds to and results in increased activity of AR protein] (PMID 33049310)
- 3-phenoxybenzylalcohol binds to and results in increased activity of ESR1 protein (PMID 33049310)
